Schematic diagram illustrating the different mechanisms by which P2 receptor subtypes might alter cancer cell function
Long-term (trophic) purinergic signalling: purinoceptors control cell proliferation, differentiation and death. G Burnstock, et al. Cell Death Dis. 2010 Jan;1(1):e9. PMC3032501, Figure 4

Schematic diagram illustrating the different mechanisms by which P2 receptor subtypes might alter cancer cell function. P2Y1 and P2Y2 receptors could affect the rate of cell proliferation through altering the intracellular levels of cAMP by modulating adenylyl cyclase (AC) or by increasing intracellular calcium levels through the phospholipase C (PLC) pathway. P2X5 and P2Y11 receptor activation might switch the cell cycle from proliferation into a state of differentiation. The P2X7 receptor activates the apoptotic caspase enzyme system (redrawn from White and Burnstock with permission from Elsevier)
